cumene hydroperoxide
Antechinus stuartii, Comparative Toxicogenomics Database, MeSH C007164

Interactions in context:
- GSTA1 protein affects the metabolism of cumene hydroperoxide (PMID 9211657)
